AlaS regulon
Escherichia coli K-12 MG1655, RegulonDB 14.5

Alanine—tRNA ligase (AlaRS) is a member of the family of aminoacyl-tRNA synthetases, which interpret the genetic code by covalently linking amino acids to their specific tRNA molecules. The reaction is driven by ATP hydrolysis. AlaRS belongs to the Class IIC aminoacyl tRNA synthetases []. AlaRS was seen as a homotetramer in solution []. Later experiments determined that AlaRS is homodimeric in solution [] and can exist in an equilibrium between a homodimeric and a homodecameric state, depending on temperature []. The enzyme contains one molecule of zinc per AlaS polypeptide []; zinc binds cooperatively and induces a conformational change in AlaRS [].

Encoded by: alaS
Also called: Act; LovB; AlaS; ala-act
Active forms: AlaS-L-alanine DNA-binding transcriptional repressor
Effectors that activate it: L-alanine
Regulator type: transcription factor
Targets: 1 genes (0 activated, 1 repressed, 0 both)
Site symmetry: inverted-repeat
Sequences: binding site in capitals, flanks in lower case

Regulated transcription units and genes:
- alaS (promoter alaSp): alaS, alanine—tRNA ligase/DNA-binding transcriptional repressor
    repressor when bound to L-alanine, site tacttcccagTCAAGAAAACTTATCTTATTCCCACTTTTCAGTTaccagcccgg at -6.5 from the transcription start; confirmed evidence (binding of purified proteins; site mutation; gene expression analysis). PMID 31686635, 6264314
